(Gal)1 (GlcNAc)1 (LRha2Ac)1 (*)2
KEGG glycan G11378

[Properties]
* Composition: (Gal)1 (GlcNAc)1 (LRha2Ac)1 (*)2

[Cross-references]
* GlyTouCan: G59371DW

[References]
* Kubler-Kielb J et al. Structure of the O-specific polysaccharide isolated from the lipopolysaccharide of Citrobacter gillenii serotype O12a, 12b strain PCM 1544. Carbohydr Res 331:331-6 (2001) PMID:11383903
